Non-receptor tyrosine-protein kinase TYK2 (TYK2, UniProt P29597)

Organism: Homo sapiens
EC: 2.7.10.2

Function
Probably involved in intracellular signal transduction by being involved in the initiation of type I IFN signaling. Phosphorylates the interferon-alpha/beta receptor alpha chain.

Regulation
Non-receptor tyrosine-protein kinase TYK2 activates (+) Signal transducer and activator of transcription 3
[Non-receptor tyrosine-protein kinase TYK2:Phosphate] activates (+) Signal transducer and activator of transcription 3